alpha-D-Col-(1->3)-alpha-D-Glc-(1->4)-alpha-D-Gal-(1->3)-alpha-D-GlcNAc-PP-Und (cpd47443) in ModelSEED biochemistry

formula C81H133NO25P2, charge -2, mass 1582.881; SMILES CC(=O)N[C@H]1[C@@H](OP(=O)([O-])OP(=O)([O-])OC/C=C(/C)CC/C=C(/C)CC/C=C(/C)CC/C=C(/C)CC/C=C(/C)CC/C=C(/C)CC/C=C(/C)CC/C=C(/C)CC/C=C(\C)CC/C=C(\C)CCC=C(C)C)O[C@H](CO)[C@@H](O)[C@@H]1O[C@H]1O[C@H](CO)[C@H](O[C@H]2O[C@H](CO)[C@@H](O)[C@H](O[C@H]3O[C@@H](C)[C@@H](O)C[C@@H]3O)[C@H]2O)[C@H](O)[C@H]1O; InChIKey GEBSVBZLYPCQTE-QDZCHBGNSA-L

Synonyms: alpha-D-colitosyl-(1->3)-alpha-D-glucopyranosyl-(1->4)-alpha-D-galactopyranosyl-(1->3)-N-acetyl-alpha-D-glucosaminyl-diphospho-ditrans,octacis-undecaprenol

MetaCyc CPD-23780

Formed in:
- GDP-L-colitose + alpha-D-Glc-(1->4)-alpha-D-Gal-(1->3)-alpha-D-GlcNAc-diphospho-ditrans,octacis-undecaprenol <=> GDP + H+ + alpha-D-Col-(1->3)-alpha-D-Glc-(1->4)-alpha-D-Gal-(1->3)-alpha-D-GlcNAc-PP-Und (rxn60414)
Consumed in:
- GDP-L-colitose + alpha-D-Col-(1->3)-alpha-D-Glc-(1->4)-alpha-D-Gal-(1->3)-alpha-D-GlcNAc-PP-Und <=> GDP + H+ + alpha-D-Col-(1->3)-[alpha-D-Col-(1->6)-]-alpha-D-Glc-(1->4)-alpha-D-Gal-(1->3)-alpha-D-GlcNAc-PP-Und (rxn57763)